Caption: (A) A lag between checkpoint activation and CDK shutoff allows sufficient time for CDK to execute its function in repair before being inactivated by the checkpoint. (B) Phosphorylation of substrates involved in HR is constitutive, occurring during normal S-phase progression. In the cases illustrated, one substrate (S1) promotes HR in its phosphorylated form, whereas the other (S2) must be dephosphorylated after CDK activity is turned off by the checkpoint in order to exert a pro-recombinogenic effect. (C) Subpathways of CDK activation allow repair of DNA damage in arrested cells. Checkpoint activation inhibits the mitotic inducer Cdk1 by up-regulation of the kinase Wee1 and down-regulation of the phosphatase Cdc25, leading to increased Tyr15 phosphorylation. In this scenario, Cdk2 escapes inhibition because it follows a distinct pathway, in which activation by CAK and inhibition by Wee1 are uncoupled.
Paper: Behind the wheel and under the hood: functions of cyclin-dependent kinases in response to DNA damage. Lara Wohlbold, et al. DNA Repair (Amst). ;8(9):1018-1024. PMC2725215, Figure 3
Pathway figure: Behind the wheel and under the hood: functions of cyclin-dependent kinases in response to DNA damage
